MNXR160502: Formation of 1-Hexadecenoylglycerophosphoethanolamine (C16:1 Pe, Delta 9) by Phospholipase A2

Reaction: phosphatidylethanolamine (MNXM115) + H2O (WATER) = R total 2 position (MNXM739609) + 1-Hexadecenoylglycerophosphoethanolamine (C16:1 Pe, Delta 9) (MNXM744823)
Not balanced or not checked.
Compounds:
- phosphatidylethanolamine (MNXM115; chebi:16038), C7H12NO8P*2, charge 0, SMILES [*]C(=O)OCC(COP(=O)(O)OCCN)OC([*])=O
- H2O (WATER; mnx:WATER), H2O, charge 0, SMILES [H]O[H]
- R total 2 position (MNXM739609; biggM:Rtotal2), CO2*, charge -1, SMILES [*]C(=O)[O-]
- 1-Hexadecenoylglycerophosphoethanolamine (C16:1 Pe, Delta 9) (MNXM744823; biggM:pe161_hs), C21H42NO7P, charge 0, SMILES CCCCCC/C=C/CCCCCCCC(=O)OCC(O)COP(=O)(O)OCCN

The same reaction in each source database:
- BiGG PEDH161_HSPLA2 (Formation of 1-Hexadecenoylglycerophosphoethanolamine (C16:1 Pe, Delta 9) by Phospholipase A2): H+ + R total 2 position + 1-Hexadecenoylglycerophosphoethanolamine (C16:1 Pe, Delta 9) = H2O H2O + Phosphatidylethanolamine (homo sapiens)
